Canonical Wnt signaling pathway (Beta-catenin-dependent Wnt signaling pathway)
Emerging Role and Therapeutic Implication of Wnt Signaling Pathways in Autoimmune Diseases. Juan Shi, et al. J Immunol Res. 2016;2016:9392132. PMC4826689, Figure 1

Canonical Wnt signaling pathway (β-catenin-dependent Wnt signaling pathway). In the absence of Wnt ligand(s), cytoplasmic β-catenin is targeted for phosphorylation, by a multiprotein complex comprising Axin, adenomatous polyposis coli (APC), the glycogen synthase kinase 3β (GSK3β), and casein kinase 1α (CK1α). The phosphorylated form of β-catenin is recognized by an E3 ubiquitin ligase (β-TrCP) and then targeted to proteasomal degradation, resulting in low cytosolic levels (left panel); in the presence of Wnt ligand(s), Wnt ligand binds to the Fzd and LRP receptors, and this binding triggers the signaling and activates the Dvl; the activation of Dvl inhibits the GSK-3β and results in destructing the multiprotein complex which stabilizes and leads to the intracellular accumulation of β-catenin in the cytoplasm; accordingly the active β-catenin translocates to the nucleus, where it acts as a transcriptional coactivator with TCF/LEF to activate Wnt-responsive target genes (right panel).

Candidate Homo sapiens genes, from OCR of the figure and alias matching: LRP5, DKK1, LRP6, GSK3B, AXIN1, APC, CTNNB1
